Organism: Pasteurella multocida (strain Pm70)

Sub-pathway: pyridoxine 5'-phosphate from D-erythrose 4-phosphate
Step 3 of 5: Phosphoserine aminotransferase, gene serC (PM0837), UniProt P57881, EC 2.6.1.52
  O-phospho-L-serine + 2-oxoglutarate = 3-phosphooxypyruvate + L-glutamate [RHEA:14329]
  4-(phosphooxy)-L-threonine + 2-oxoglutarate = (R)-3-hydroxy-2-oxo-4-phosphooxybutanoate + L-glutamate [RHEA:16573]
  Cofactors: pyridoxal 5'-phosphate
  Location: Cytoplasm
  Function: Catalyzes the reversible conversion of 3-phosphohydroxypyruvate to phosphoserine and of 3-hydroxy-2-oxo-4-phosphonooxybutanoate to phosphohydroxythreonine.
  Evidence for the pathway: by sequence model
Step 4 of 5: Putative 4-hydroxythreonine-4-phosphate dehydrogenase, gene PM1650, UniProt Q9CKG8, EC 1.1.1.262
  4-(phosphooxy)-L-threonine + NAD(+) = 3-amino-2-oxopropyl phosphate + CO2 + NADH [RHEA:32275]
  Cofactors: Zn(2+), Mg(2+), Co(2+)
  Location: Cytoplasm
  Function: Catalyzes the NAD(P)-dependent oxidation of 4-(phosphooxy)-L-threonine (HTP) into 2-amino-3-oxo-4-(phosphooxy)butyric acid which spontaneously decarboxylates to form 3-amino-2-oxopropyl phosphate (AHAP).
  Evidence for the pathway: by similarity

Pathway: pyridoxine 5'-phosphate biosynthesis (cofactor biosynthesis) in Pasteurella multocida (strain Pm70).
